Pathway figure: Proposed lithium’s neuroprotective effects against cerebral ischemia
Paper: GSK-3 as a Target for Lithium-Induced Neuroprotection Against Excitotoxicity in Neuronal Cultures and Animal Models of Ischemic Stroke. De-Maw Chuang, et al. Front Mol Neurosci. 2011;4:15. PMC3152742, Figure 3

Caption: Proposed lithium’s neuroprotective effects against cerebral ischemia. The neuroprotective effects of lithium against cerebral ischemia are proposed to result from its interactions with cell survival and apoptotic machinery. A significant portion of brain damage following cerebral ischemia is caused by an increase in extracellular glutamate and subsequent over-stimulation of NMDA receptor-mediated toxic increase in intracellular calcium. This signaling pathway plays a critical role in mediating glutamate-induced caspase activation and apoptosis. Lithium at therapeutically relevant concentrations inhibits NMDA receptor-mediated calcium influx, which in turn decreases subsequent activation of JNK, p38 kinase, and transcription factor AP-1. Inhibition of intracellular calcium increase also attenuates the activity of calpain and calpain-mediated activation of pro-apoptotic Cdk5/p25 kinase. On the other hand, lithium can directly and indirectly reduce the activity of constitutively activated GSK-3 by multiple mechanisms, leading to disinhibition of several transcription factors, such as CREB and HSF-1, and resulting in induction of major cytoprotective proteins such as BDNF, VEGF, MMP-9, HSP70, and Bcl-2. A decrease in GSK-3 activity further reduces the activity of pro-apoptotic protein p53 and its downregulating effect on Bcl-2. BDNF, via activating its cell surface receptor and the down-stream ERK and PI3-kinase/Akt pathways, induces neuroprotective effects in part by inhibiting GSK-3 and stimulating CREB. Induction of BDNF is an early and essential step for neuroprotection and is involved in lithium-induced neurogenesis. In addition, superinduction of HSP70 by lithium treatment not only inhibits brain ischemia-induced apoptosis, but also contributes to the anti-inflammatory effects of lithium through inactivation of NF-κB. Counteraction of GSK-3 inhibition of VEGF and MMP-9 by lithium enhances angiogenesis and neurovascular remodeling. MMP-9 is also a key molecule involved in potentiating MSCs migration by lithium. Improvement in transplanted MSCs migration toward ischemic sites might increase neurogenesis as well. Taken together, these effects of lithium in reducing apoptosis, suppressing inflammation, enhancing angiogenesis and neurogenesis, contribute to behavioral improvement and functional recovery after ischemia. Lines with solid arrows represent stimulatory connections; lines with flattened ends represent inhibitory connections. Dashed lines represent pathways with reduced activity as a result of lithium treatment. NMDA-R, NMDA receptor.
